a cis,cis-delta11,29-C48:2-[acp] (cpd28394) in ModelSEED biochemistry

formula C62H116N3O9PR2S, charge 0; SMILES *[NH2+][C@@H](COP(=O)([O-])OCC(C)(C)[C@@H](O)C(=O)NCCC(=O)NCCSC(=O)CCCCCCCCC/C=C\CCCCCCCCCCCCCCCC/C=C\CCCCCCCCCCCCCCCCCC)C(*)=O

Synonyms: cis-cis-D11-29-C48-2-ACPs

MetaCyc cis-cis-D11-29-C48-2-ACPs

Formed in:
- NADH + H+ + a trans-delta2-cis,cis-delta11,29-C48:3-[acp] <=> NAD + a cis,cis-delta11,29-C48:2-[acp] (rxn26721, EC 1.3.1.10)
Consumed in:
- Malonyl-acyl-carrierprotein- + a cis,cis-delta11,29-C48:2-[acp] <=> CO2 + Holo-ACP-Synthases + a cis,cis-delta13,31-3-oxo-C50:2-[acp] (rxn26534, EC 2.3.1.179)
- Malonyl-acyl-carrierprotein- + a cis,cis-delta11,29-C48:2-[acp] <=> CO2 + ACP + a cis,cis-delta13,31-3-oxo-C50:2-[acp] (rxn44011)